Type: protein
Organism: Homo sapiens

Curated causal relations that act on it:
Hypoxia (stimulus) up-regulates [this protein] (indirect).
  Evidence (PMID 15115814; Mus musculus, neuron): We found that NP1 colocalizes and physically associates with the fast excitatory GluR1 AMPA receptors and that hypoxia induces a time-dependent increase in the NP1-GluR1 interactions. Thus hypoxia recruits NP1 protein to GluR1 subunits concurrent with the hypoxic excitotoxic cascade. Rather we propose that through interactions with GluR1 clusters, NP1 modulates the function of AMPA receptors in a manner whereby increased NP1-GluR1 interactions sensitize neurons to hypoxia-induced excitotoxic death.

IRX1 (Iroquois-class homeodomain protein IRX-1) represses the expression of [this protein] by transcriptional regulation (indirect).
  Evidence (PMID 20440264; Homo sapiens, SGC-7901 cell): We identified a number of target genes by global microarray analysis after IRX1 transfection combined with real-time PCR and chromatin immunoprecipitation assay.  Downregulation of BDKRB2, PHYHIPL, HIST2H2BE, FGF7, PTGER1, [this protein], EGR1, COL9A3, CUGBP2, DKK3 and BPI was confirmed.

Regulated entity: NPTX1
Identifier: Q15818
Protein name: Neuronal pentraxin-1